Pathway figure: The interplay between NO and H2S in colonic smooth muscle
Paper: Augmentation of cGMP/PKG pathway and colonic motility by hydrogen sulfide. Ancy D. Nalli, et al. Am J Physiol Gastrointest Liver Physiol. 2017 Oct 1;313(4):G330-G341. PMC5668569, Fig. 11
Automatic matches of the figure's words to Homo sapiens gene names (unchecked): NT5C2, SLC2A1, SGCB, PRKG1

Caption: The interplay between NO and H2S in colonic smooth muscle. In colonic smooth muscle, relaxation in response to nitric oxide (NO) is mediated via stimulation of soluble guanylyl cyclase (sGC) activity, cGMP generation, and cGMP-dependent protein kinase (PKG) activity. PKG phosphorylates various targets in the contractile pathway to decrease intracellular Ca2+ and/or increase myosin light chain phosphatase activity, key requirements in muscle relaxation. cGMP/PKG pathway, in addition, activates cystathionine-γ-lyase (CSE) to generate H2S, which in turn inhibits PDE5 activity and augments cGMP/PKG pathway.
